EC 2.1.1.108: 6-hydroxymellein O-methyltransferase (BRENDA)
Reaction: S-adenosyl-L-methionine + 6-hydroxymellein = S-adenosyl-L-homocysteine + 6-methoxymellein
Class: Transferases > Transferring one-carbon groups > Methyltransferases
Synonyms: 6-hydroxymethyllein-methyltransferase, o-methyltransferase, 6-hydroxymellein, S-adenosyl-L-methionine:6-hydroxymellein O-methyltransferase
MetaCyc pathways: 6-methoxymellein biosynthesis

Kurosaki, F.; Nishi, A. A methyltransferase forsynthesis of the phytoalexin 6-methoxymellein in carrot cells (1988), FEBS Lett., 227, 183-186.
Organisms: Daucus carota
Protein: treated with fungal elicitors; treated with 2-chloroethylphosphonic acid
Natural substrates and products: S-adenosyl-L-methionine + 6-hydroxymellein -> S-adenosyl-L-homocysteine + 6-methoxymellein (enzyme is involved in the biosynthesis of the phytoalexin 6-methoxymellein in carrot tissue)
Substrates and products: no substrates: umbelliferone, scopoletin; no substrates: 3,4-dehydro-6-methoxymellein, 6-methoxymellein, esculetin; S-adenosyl-L-methionine + 3,4-dehydro-6-hydroxymellein -> S-adenosyl-L-homocysteine + 3,4-dehydro-6-methoxymellein; S-adenosyl-L-methionine + 6-hydroxymellein -> S-adenosyl-L-homocysteine + 6-methoxymellein; S-adenosyl-L-methionine + 6-hydroxymellein + 3,4-dehydro-6-hydroxymellein -> S-adenosyl-L-homocysteine + 6-methoxymellein + 3,4-dehydro-6-methoxymellein
Activators (+): 2-Chloroethylphosphonic acid (elicitor, the activity increases after a 2 day lag period and attains a maximum 3 days after the addition, then decreases gradually); uronide (elicitor)
Source tissue: root
Temperature optimum: 37 °C (assay at)

Kurosaki, F.; Kizawa, Y.; Nishi, A. Biosynthesis of dihydroisocoumarin by extracts of elicitor treated carrot root (1989), Phytochemistry, 28, 1843-1845.
Organisms: Daucus carota
Protein: treated with 2-chloroethylphosphonic acid
Natural substrates and products: S-adenosyl-L-methionine + 6-hydroxymellein -> S-adenosyl-L-homocysteine + 6-methoxymellein (enzyme is involved in the biosynthesis of the phytoalexin 6-methoxymellein in carrot tissue); S-adenosyl-L-methionine + 6-hydroxymellein -> S-adenosyl-L-homocysteine + 6-methoxymellein (biosynthetic pathway)
Substrates and products: S-adenosyl-L-methionine + 3,4-dehydro-6-hydroxymellein -> S-adenosyl-L-homocysteine + 3,4-dehydro-6-methoxymellein; S-adenosyl-L-methionine + 6-hydroxymellein -> S-adenosyl-L-homocysteine + 6-methoxymellein
Activators (+): 2-Chloroethylphosphonic acid (elicitor, the activity increases after a 2 day lag period and attains a maximum 3 days after the addition, then decreases gradually)
Inhibitors (-): S-adenosyl-L-homocysteine
Ki: 0.026 mM for S-adenosyl-L-homocysteine
Source tissue: root

Kurosaki, F. Partial purification and characterization of 6-hydroxymellein-O-methyltransferase from elicitor-treated carrot cells (1996), Phytochemistry, 41, 1023-1027.
Organisms: Daucus carota
Reaction and mechanism: S-adenosyl-L-methionine + 6-hydroxymellein = S-adenosyl-L-homocysteine + 6-methoxymellein (mechanism)
Natural substrates and products: S-adenosyl-L-methionine + 6-hydroxymellein -> S-adenosyl-L-homocysteine + 6-methoxymellein (enzyme is involved in the biosynthesis of the phytoalexin 6-methoxymellein in carrot tissue); S-adenosyl-L-methionine + 6-hydroxymellein -> S-adenosyl-L-homocysteine + 6-methoxymellein (biosynthetic pathway)
Substrates and products: S-adenosyl-L-methionine + 6-hydroxymellein -> S-adenosyl-L-homocysteine + 6-methoxymellein
Inhibitors (-): 6-methoxymellein; Co2+; Cu2+; Fe2+; Hg2+; iodoacetoamide; Mn2+; p-chloromercuribenzoate; S-adenosyl-L-homocysteine; sulfhydryl reagents
Ki: 0.026 mM for S-adenosyl-L-homocysteine; 0.047 mM for 6-methoxymellein
Molecular weight: 76000 Da (gel filtration)
pH optimum: 7.5-8 (pI: 5.7)
Storage: 4°C, 7 d, complete loss of activity; frozen overnight, complete loss of activity
Purification: partial

Marinelli, F.; Ronchi, V.N.; Salvadori, P. Elicitor induction of enzyme activities and 6-methoxymellein production in carrot cell suspension culture (1994), Phytochemistry, 35, 1457-1460.
Organisms: Daucus carota
Natural substrates and products: S-adenosyl-L-methionine + 6-hydroxymellein -> S-adenosyl-L-homocysteine + 6-methoxymellein
Substrates and products: no substrates: naringenin, apigenein; no substrates: umbelliferone, scopoletin
Activators (+): Fusarium moniliforme endo-polygalacturonsae (elicitor, the enzyme activity reaches a maximum 40 h after the addition, then decreased graduelly); Phythophthora megasperma cell wall fraction (elicitor, the enzyme activity reaches a maximum 50 h after the addition)